The Sorting Nexin27 (SNX27)-Retromer Assembly Apparatus (RetromerAA) Family (TC 9.A.3)
============================================================

Transporter Classification Database family. Class 9: Incompletely Characterized Transport Systems; subclass 9.A: Recognized transporters of unknown biochemical mechanism. Superfamily: Retromer Superfamily.

The PDZ domain-containing sorting nexin 27 (SNX27) promotes recycling of internalized transmembrane proteins from endosomes to the plasma membrane by linking PDZ-dependent cargo recognition to retromer-mediated transport. Steinberg et al. (2013) employed quantitative proteomics of the SNX27 interactome and quantification of the surface proteome of SNX27- and retromer-suppressed cells to dissect the assembly of the SNX27 complex and provide an unbiased global view of SNX27-mediated sorting. Over 100 cell surface proteins, many of which interact with SNX27, including the glucose transporter GLUT1, the Menkes disease copper transporter ATP7A, various zinc and amino acid transporters, and numerous signalling receptors, require SNX27-retromer to prevent lysosomal degradation and maintain surface levels. Furthermore, direct interaction of the SNX27 PDZ domain with the retromer subunit VPS26 is necessary and sufficient to prevent lysosomal entry of SNX27 cargo. Thus, the SNX27-retromer is a major endosomal recycling hub required to maintain cellular nutrient homeostasis. The retromer complex and sorting nexins (SNXs) are involved in endosomal retrieval and recycling of various transmembrane proteins (Priya and Datta 2022). Assembly and fission of tubular carriers mediate protein sorting in endosomes (Gopaldass et al. 2024).

Gallon and Cullen 2015 reviewed the molecular architecture and cellular roles of retromer and its various functional partners. The endosomal network trafficks proteins through the cellular endomembrane system. Transmembrane proteins enter endosomes by endocytosis from the plasma membrane or by trafficking from the trans-Golgi network. Endosomal cargo proteins face one of two fates: retention in the endosome, leading ultimately to lysosomal degradation, or export from the endosome for reuse ('recycling'). The balance of protein degradation and recycling is crucial to cellular homoeostasis; inappropriate sorting of proteins to either fate leads to cellular dysfunction. The protein PTEN (403 aas; P60484) blocks SNX27 from interacting with VPS26, preventing recycling and thus reduces the amount of the glucose transporter, GLUT1 (TC# 2.A.1.1.28) in the plasma membrane (Shinde and Maddika 2017). See also TC family 9.A.63. Membrane trafficking and the retromer complex play roles in Parkinson's and Alzheimer's diseases (Abdul-Rahman et al. 2024).

Aberrations in membrane trafficking pathways have profound effects in cellular dynamics of cellular sorting processes. Sorting nexin 27 (SNX27) is a metazoan-specific sorting nexin protein from the PX-FERM domain family and is required for endosomal recycling of many important transmembrane receptors (Chandra et al. 2021). SNX27-mediated recycling requires association with retromer, one of the best-known regulators of endosomal trafficking. SNX27/retromer downregulation is strongly linked to Down's Syndrome (DS) via glutamate receptor dysfunction and to Alzheimer's Disease (AD) through increased intracellular production of amyloid peptides from amyloid precursor protein (APP) breakdown. SNX27 is further linked to addiction via its role in potassium channel trafficking, and its over-expression is linked to tumorigenesis, cancer progression, and metastasis. The role of SNX27 in regulating cargo recycling from endosomes to the cell surface is firmly established (Chandra et al. 2021).

Retromer and the associated actin polymerizing WASH-complex are essential for the endocytic recycling of a wide range of integral membrane proteins. A hereditary Parkinson's disease causing point mutation (D620N) in the retromer subunit VPS35 perturbs retromer's association with the WASH-complex and also with the uncharacterized protein Ankyrin Repeat Domain Containing Protein 50 (ANKRD50). Kvainickas et al. 2016 established ANKRD50 as an essential component of the SNX27 -retromer-WASH supercomplex. Depletion of ANKRD50 phenocopied the loss of endosome to cell surface recycling of multiple transmembrane proteins seen upon suppression of SNX27, retromer or WASH-complex components. Mass spectrometric quantification of the cell surface proteome of ANKRD50 depleted cells identified amino acid transporters of the SLC1A family, among them SLC1A4, (TC# 2.A.3.3.1) as additional cargo molecules that depend on ANKRD50 and retromer for their endocytic recycling. Mechanistically, Kvainickas et al. 2016 showed that ANKRD50 simultaneously engages multiple parts of the SNX27 -retromer-WASH complex machinery in a direct and co-operative interaction network that is needed to efficiently recycle the nutrient transporters GLUT1 and many other surface proteins.

As noted above, endosomes are major protein sorting stations in cells. Endosomally localised multi-protein complexes sort integral proteins, including signaling receptors, nutrient transporters, adhesion molecules, and lysosomal hydrolase receptors, for lysosomal degradation or for retrieval and subsequent recycling to various membrane compartments (McNally and Cullen 2018). Correct endosomal sorting of these proteins is essential for maintaining cellular homeostasis, with defects in endosomal sorting implicated in various human pathologies including neurodegenerative disorders. Retromer, a multi-protein complex, is essential for the retrieval and recycling of hundreds of transmembrane proteins. While retromer is a major player in endosomal retrieval and recycling, several studies have identified retrieval mechanisms that are independent of retromer. McNally and Cullen 2018 reviewed endosomal retrieval complexes, particularly retromer-independent systems, and suggest that the yeast system described in TC family 9.A.63 is related to the systems described here. The small GTPase, Rab11A, involved in exocytosis, regulates dense granule transport and secretion during Toxoplasma gondii invasion of host cells and parasite replication (Venugopal et al. 2020).

The structure of the retromer complex (Vps26-Vps29-Vps35) assembled on membrane tubules with the bin/amphiphysin/rvs-domain-containing sorting nexin protein Vps5, has been solved using cryo-electron tomography and subtomogram averaging (Kovtun et al. 2018). It revealed a membrane-associated Vps5 array, from which arches of retromer extend away from the membrane surface. Vps35 forms the 'legs' of these arches, and Vps29 resides at the apex where it is free to interact with regulatory factors. The bases of the arches connect to each other and to Vps5 through Vps26, and the presence of the same arches on coated tubules within cells confirmed their functional importance. Vps5 binds to Vps26 at a position analogous to the previously described cargo- and Snx3-binding site, which suggesed the existence of distinct retromer-sorting nexin assemblies. The structure revealed the architecture of the coat and its mechanism of assembly, and suggested that retromer promotes tubule formation by directing the distribution of sorting nexin proteins on the membrane surface while providing a scaffold for regulatory-protein interactions (Kovtun et al. 2018).

The reaction catalyzed by the retomer assembly apparatus is:

Integral membrane protein in the plasma membrane → endosome → lysosome or plasma membrane